Organism: Escherichia coli O8 (strain IAI1)

Member: Altronate oxidoreductase, gene uxaB (ECIAI1_1533), UniProt B7LZC3, EC 1.1.1.58
  D-altronate + NAD(+) = keto-D-tagaturonate + NADH + H(+) [RHEA:17813]
  Evidence for the pathway: by sequence model
Member: Uronate isomerase, gene uxaC (ECIAI1_3238), UniProt B7LZZ6, EC 5.3.1.12
  D-glucuronate = D-fructuronate [RHEA:13049]
  aldehydo-D-galacturonate = keto-D-tagaturonate [RHEA:27702]
  Evidence for the pathway: by sequence model
Member: Mannonate dehydratase, gene uxuA (ECIAI1_4538), UniProt B7LXN0, EC 4.2.1.8
  D-mannonate = 2-dehydro-3-deoxy-D-gluconate + H2O [RHEA:20097]
  Cofactors: Fe(2+), Mn(2+)
  Evidence for the pathway: by sequence model

Pathway: pentose and glucuronate interconversion (carbohydrate metabolism) in Escherichia coli O8 (strain IAI1).
